NAA10-NAA15 complex
Homo sapiens, CORUM

Synonyms: ARD1-NATH complex
Functions: protein binding; nucleus; regulation of translation
Purification: coimmunoprecipitation; fluorescence technology
Reference: PMID 15496142

Subunits (2):
- NAA10 (N-alpha-acetyltransferase 10, NatA catalytic subunit): N-alpha-acetyltransferase 10
- NAA15 (N-alpha-acetyltransferase 15, NatA auxiliary subunit): N-alpha-acetyltransferase 15, NatA auxiliary subunit
